Finasteride
Mus musculus, Comparative Toxicogenomics Database, MeSH D018120

Interactions in context:
- Finasteride binds to and results in increased activity of NR1I2 protein (PMID 33049310)
- Finasteride binds to and results in increased activity of PPARG protein (PMID 33049310)
